MNXR181835: aldehyde dehydrogenase [NAD(P)+]

Reaction: NADH + hexacosanoate = 17,20-hexacosadienal + NAD(+) + H2O
Not balanced or not checked.
Compounds:
- NADH (MNXM10; chebi:57945), C21H27N7O14P2, charge -2, SMILES NC(=O)C1=CN([C@@H]2O[C@H](COP(=O)([O-])OP(=O)([O-])OC[C@H]3O[C@@H](N4C=NC5=C4N=CN=C5N)[C@H](O)[C@@H]3O)[C@@H](O)[C@H]2O)C=CC1
- hexacosanoate (MNXM1833; chebi:31013), C26H51O2, charge -1, SMILES CCCCCCCCCCCCCCCCCCCCCCCCCC(=O)[O-]
- 17,20-hexacosadienal (MNXM33586; metacycM:CPD-8466), C26H48O, charge 0, SMILES CCCCC/C=C/C/C=C/CCCCCCCCCCCCCCCC=O
- NAD(+) (MNXM8; chebi:57540), C21H26N7O14P2, charge -1, SMILES NC(=O)C1=CC=C[N+]([C@@H]2O[C@H](COP(=O)([O-])OP(=O)([O-])OC[C@H]3O[C@@H](N4C=NC5=C4N=CN=C5N)[C@H](O)[C@@H]3O)[C@@H](O)[C@H]2O)=C1
- H2O (WATER; mnx:WATER), H2O, charge 0, SMILES [H]O[H]
EC numbers: 1.2.1.5 (aldehyde dehydrogenase [NAD(P)(+)])

The same reaction in each source database:
- ModelSEED rxn36521 (aldehyde dehydrogenase [NAD(P)+]; ALDEHYDE-DEHYDROGENASE-NADORNOP+-RXN.c.metaexp.CPD-7832_CPD-8466_NAD_NADH; ALDH; aldehyde:NAD(P)+ oxidoreductase): H2O + NAD + 2 H+ + 17,20-hexacosadienal = NADH + hexacosanoate
